Reaction: a pentaglycine cross-bridge of peptidoglycan (MNXM11169) + a protein with LPXTG motif (MNXM21344) = a protein with LPXT carboxyl end attached to a pentaglycine cross-bridge of peptidoglycan (MNXM16870) + glycine (MNXM29)
Not balanced or not checked.
Compounds:
- a pentaglycine cross-bridge of peptidoglycan (MNXM11169; metacycM:CPD-12106)
- a protein with LPXTG motif (MNXM21344; metacycM:Protein-with-LPXTG-motif)
- a protein with LPXT carboxyl end attached to a pentaglycine cross-bridge of peptidoglycan (MNXM16870; metacycM:CPD-12107)
- glycine (MNXM29; chebi:57305), C2H5NO2, charge 0, SMILES [NH3+]CC(=O)[O-]

The same reaction in each source database:
- ModelSEED: CPD-12106 + Protein-with-LPXTG-motif = Glycine + CPD-12107

Names: sortase A; RXN-11146.c; SrtA; SrtA protein; SrtA sortase
EC numbers: 3.4.22.70 (sortase A)
Source identifiers: ModelSEED rxn21435
MetaNetX MNXR175940
